CNR2-GPR55 complex
Homo sapiens, CORUM

GPR55 and CB2 receptors co-localized on the surface of HEK293 cells. Whereas heteromerization led to a reduction in GPR55-mediated activation of transcription factors (nuclear factor of activated T-cells, NF-kappaB and cAMP response element), ERK1/2-MAPK activation was potentiated in the presence of CB2 receptors. CB2 receptor-mediated signalling was also affected by co-expression with GPR55. The signalling by agonists of either receptor was governed (i) by the presence or absence of the partner receptors (with the consequent formation of heteromers) and (ii) by the activation state of the partner receptor (PMID: 25048571). CB1R-GPR55 and CB2R-GPR55 heteromers are identified in the prefrontal cortex of the human brain, more in the grey than in the white matter (PMID: 38673761).

Functions: G protein-coupled receptor signaling pathway; cannabinoid signaling pathway; regulation of ERK1 and ERK2 cascade; regulation of adenylate cyclase-activating G protein-coupled receptor signaling pathway
Disease: The G protein-coupled receptors CB2 (CB2R) and GPR55 are overexpressed in cancer cells and human tumors. In HEK293 cells and in both BT474 and T98G cancer cells CB2-GPR55 heteromers were formed and they display a cross-talk and cross-antagonism at the level of the cAMP and p-ERK-1/2 pathways (PMID: 24942731). Multiple sclerosis (MS) is an autoimmune, inflammatory, and neurodegenerative disease of the central nervous system. The endocannabinoid system (ECS) plays a very important neuromodulatory role in the CNS. The number of CB1R-GPR55 and CB2R-GPR55 complexes was found to be increased in MS patient samples (PMID: 38673761).
Drugs: Different cell signaling effects were found at low and high concentrations of tetrahydrocannabinol (THC) and this bimodal effect required the presence of the heteromer. At low concentrations, THC (a well reported CB2R agonist) signals through CB2R, producing a conceivable activation of ERK-1/2 and inhibition of FK-induced cAMP increase. At higher concentrations, THC is able to target GPR55, acting as a receptor antagonist and exerting a cross-antagonism over CB2R through the heteromer, which would result in an attenuation of the CB2R-mediated effects on ERK-1/2 activation and cAMP production. Direct targeting of CB2R-GPR55 via appropriate doses of THC may be an effective approach to reducing tumor growth (PMID: 24942731).
Cell line: HEK293 cells; BT474 cells; T98G cells
Purification: bioluminescence resonance energy transfer
Reference: PMID 24942731

Subunits (2):
- CNR2 (cannabinoid receptor 2): Cannabinoid receptor 2
- GPR55 (G protein-coupled receptor 55): G-protein coupled receptor 55
